Automatic matches of the figure's words to Homo sapiens gene names (unchecked): TSC2, TSC1, BNIP3, PML, MTOR, TFEB

Caption: Regulation of autophagy: binding of growth factors to its receptor (tyrosine kinase) gets activated leads to the activation of PIP3K which phosphorylates PIP2 to PIP3 and recruits protein kinases PDK1 and AKT to inactivate TSC and RHEB. Activated GTPase Rheb activates mTOR which inhibits by phosphorylation of downstream targets of autophagy pathway like Beclin1 and Atg13 and transcription factors like TFEB by mTORC1 in nutrient-rich condition and inhibits autophagy. Other signals like SOS, AMP increase, starvation, and ER stress activate their signal cascade and regulate the PI3K-mTOR axis components.
Paper: Autophagy Paradox of Cancer: Role, Regulation, and Duality. Amit Kumar Verma, et al. Oxid Med Cell Longev. 2021;2021:8832541. PMC7892237, F3
Pathway figure: Autophagy: binding of growth factors to its receptor (tyrosine kinase) gets activated leads to the activation of PIP3K which phosphorylates PIP2 to PIP3 and recruits protein kinases PDK1 and AKT to inactivate TSC and RHEB
